Pathway figure: MiRNA–RASH3D19 network in adaptive resistance to mKRAS inhibition
Paper: Deciphering KRAS inhibitor resistance. Robert J. Torphy, et al. Nat Cell Biol. 2026 Jan;28(1). PMC13202238, F1
Candidate Homo sapiens genes, from OCR of the figure and alias matching: EGFR, GRB2, SOS2, PDK1, ETS1

Caption: mKRAS signalling leads to NF-κB-dependent upregulation of miR-222. Elevated miR-222 suppresses ETS1, resulting in decreased transcription of miR-301a. Decreased miR-301a in turn increases levels of RASH3D19. Through modulating protein–protein interactions with SHP2, GRB2 and SOS2, RASH3D19 enhances dimerization of EGFR and RAS pathway activation, effectively bypassing KRAS inhibition
